# (Gal)4 (GlcNAc)6 (LFuc)1 (Man)3 (Neu5Ac)4
KEGG glycan G06343

Properties
Mass: 3683.4
Composition: (Gal)4 (GlcNAc)6 (LFuc)1 (Man)3 (Neu5Ac)4

Cross-references
CCSD
GlyTouCan: G68801RI
JCGGDB: JCGG-STR012390
